Pathway figure: Astragalus polysaccharides exerts immunomodulatory effects via TLR4-mediated MyD88-dependent signaling pathway in vitro and in vivo
Paper: Astragalus polysaccharides exerts immunomodulatory effects via TLR4-mediated MyD88-dependent signaling pathway in vitro and in vivo. Lijing Zhou, et al. Sci Rep. 2017;7:44822. PMC5355992, F9
Possible Homo sapiens genes, matched automatically to the figure's text: TLR4, MYD88, TRAF6

Caption: The TLR4-mediated MyD88-dependent signaling pathway is probably one of mechanisms underlying the immunoregulation and anti-tumor effects of APS.
